7-nitroindazole
Gallus gallus, Comparative Toxicogenomics Database, MeSH C080122

Interactions in context:
- 7-nitroindazole inhibits the reaction [Staurosporine results in increased activity of CASP3 protein] (PMID 14642398)

Effects on cell and tissue processes:
- 7-nitroindazole inhibits the reaction [Staurosporine results in increased positive regulation of apoptotic DNA fragmentation], in Retinal Neurons, Cells, Cultured (PMID 14642398)
- 7-nitroindazole inhibits the reaction [Staurosporine results in increased positive regulation of reactive oxygen species biosynthetic process], in Retinal Neurons, Cells, Cultured (PMID 14642398)
